Organism: Methanococcus maripaludis (strain DSM 14266 / JCM 13030 / NBRC 101832 / S2 / LL)

Sub-pathway: FAD from FMN
Step 1 of 1: FAD synthase, gene ribL (MMP0943), UniProt Q6LYP5, EC 2.7.7.2
  FMN + ATP + H(+) = FAD + diphosphate [RHEA:17237]
  Cofactors: a divalent metal cation
  Evidence for the pathway: by sequence model

Pathway: FAD biosynthesis (cofactor biosynthesis) in Methanococcus maripaludis (strain DSM 14266 / JCM 13030 / NBRC 101832 / S2 / LL).
